Glycan: (Gal)6 (Glc)1 (GlcNAc)5 (Cer)1
KEGG glycan G01799

## Properties
* Mass: 2151 (Cer)
* Composition: (Gal)6 (Glc)1 (GlcNAc)5 (Cer)1
